Reaction: N(5)-[(Z)-amino(hydroxyimino)methyl]ornithine [side 1] = N(5)-[(Z)-amino(hydroxyimino)methyl]ornithine [side 2]
Mass and charge balanced. Transport between compartments.

The same reaction in each source database:
- BiGG: N-(omega)-Hydroxyarginine [model boundary] = N-(omega)-Hydroxyarginine [extracellular]
- BiGG: N-(omega)-Hydroxyarginine [extracellular] = N-(omega)-Hydroxyarginine [cytosol]

Names: Exchange of N- (Omega)-Hydroxyarginine; Transport of N- (Omega)-Hydroxyarginine, Diffusion

Source identifiers: BiGG EX_nwharg_e, BiGG NWHARGtd
MetaNetX MNXR156948
